Myo-inositol degradation into acetyl-CoA in Mesomycoplasma hyopneumoniae (strain J / ATCC 25934 / NCTC 10110) (Mycoplasma hyopneumoniae)

Class: Polyol metabolism

Sub-pathway: acetyl-CoA from myo-inositol
Step 5 of 7: 5-dehydro-2-deoxygluconokinase, gene iolC (MHJ_0220), UniProt Q4AAB0, EC 2.7.1.92
  5-dehydro-2-deoxy-D-gluconate + ATP = 6-phospho-5-dehydro-2-deoxy-D-gluconate + ADP + H(+) [RHEA:13497]
  Evidence for the pathway: by sequence model
